MNXR142944: Cpppg1 c Demand reaction

Reaction: coproporphyrinogen I [side 1] = coproporphyrinogen I [side 2]
Mass and charge balanced. Transport between compartments.

The same reaction in each source database:
- BiGG DM_cpppg1_c (Cpppg1 c Demand reaction): Coproporphyrinogen I [model boundary] = Coproporphyrinogen I [cytosol]
- BiGG EX_cpppg1_e (Exchange of CoproporphyrinogenI): Coproporphyrinogen I [model boundary] = Coproporphyrinogen I [extracellular]
